A KEGG ortholog group

Pathways:
  Axon guidance (map04360)
  Focal adhesion (map04510)
  Adherens junction (map04520)
  Leukocyte transendothelial migration (map04670)
  Regulation of actin cytoskeleton (map04810)
  Motor proteins (map04814)
  Cytoskeleton in muscle cells (map04820)
  Shigellosis (map05131)
  Salmonella infection (map05132)

Functional classification:
  KEGG Orthology (KO) > Brite Hierarchies > Protein families: signaling and cellular processes > Cytoskeleton proteins
  Cytoskeleton proteins > Eukaryotic cytoskeleton proteins > Actin filaments / Microfilaments > Actin-binding proteins > Myosins

Name of this ortholog: myosin regulatory light chain 5
KEGG ortholog K12753
Symbol: MYL5

Genes in model organisms:
  Homo sapiens (human): MYL5

References:
  Collins C et al. The genomic organization of a novel regulatory myosin light chain gene (MYL5) that maps to chromosome 4p16.3 and shows different patterns of expression between primates. Hum Mol Genet 1:727-33 (1992) PMID:1284596
